Reaction: beta-D-galactose + D-sorbitol = alpha-D-Galp-(1->6)-D-Glc-OH + H2O
Mass and charge balanced.

The same reaction in each source database:
- ModelSEED: H2O + Melibiitol = Sorbitol + beta D-Galactose

Names: Melibiitol galactohydrolase; R02926; alpha-galactosidase
EC numbers: 3.2.1.22 (alpha-galactosidase)
Source identifiers: ModelSEED rxn15379
MetaNetX MNXR173321
